Relations between molecules in a Homo sapiens pathway from PathBank.
These relations were computed from reaction records, so a cited paper may support only one of the underlying steps.

- histamine affects HRH1 [PMID 2419744, 11238657, 12147327, 16354729, 18360087, 23333628].
- 1-phosphatidyl-1D-myo-inositol 4,5-bisphosphate is consumed under control of PLCB1 [PMID 11672421, 11752597, 15219998, 15343367, 17376402].
- 1-phosphatidyl-1D-myo-inositol 4,5-bisphosphate is used to produce 1D-myo-inositol 1,4,5-trisphosphate [PMID 7486687, 10579907, 11399424, 11672421, 11752597, 13678960 and 5 more]; 1,2-diacyl-sn-glycerol.
- PLCB1 controls production of 1D-myo-inositol 1,4,5-trisphosphate [PMID 1319997, 1328213, 1708307, 2558572, 3144974, 7683662 and 35 more]; 1,2-diacyl-sn-glycerol [PMID 1333955, 1374290, 1376928, 1599430, 1644792, 1705565 and 20 more].
- ITPR1 controls transport of the chemical calcium(2+) [PMID 1693919, 11413485, 12471263, 15545263, 16920709, 17429043 and 5 more].
- Found in complexes with one another: GNAQ, GNB1, GNG2, HRH1 [PMID 7972043, 9238069, 10518015, 15004227, 15782186, 16099817 and 3 more].
- GNAQ interacts with PLCB1 [PMID 11753430, 12193606, 16754659].
- NFKB1 interacts with PRKCB.

Genes (8): GNAQ, GNB1, GNG2, HRH1, ITPR1, NFKB1, PLCB1, PRKCB
Small molecules (5): 1,2-diacyl-sn-glycerol; 1-phosphatidyl-1D-myo-inositol 4,5-bisphosphate; 1D-myo-inositol 1,4,5-trisphosphate; calcium(2+); histamine

Pathway: Thonzylamine H1-Antihistamine Action